Guanfacine hydrochloride (JAN/USP)
KEGG drug D00606
Also called: Intuniv (TN); Tenex (TN)

Properties
- Formula: C9H9Cl2N3O. HCl
- Exact mass: 280.9889
- Mol weight: 282.55

Efficacy
- Antihypertensive, alpha2-Adrenergic receptor agonist

Diseases
- Attention deficit hyperactivity disorder
- Hypertension

Targets
- ADRA2A

Pathways of the targets
- cGMP-PKG signaling pathway (hsa04022)
- Neuroactive ligand-receptor interaction (hsa04080)

Metabolism
- Enzyme: CYP3A4, CYP3A5

Class
- Cardiovascular agent
- DG01738  Centrally-acting antiadrenergic
- DG01456  Adrenergic receptor agonist
- DG01450  alpha-Adrenergic receptor agonist
- DG01449  alpha2-Adrenergic receptor agonist
- Metabolizing enzyme substrate
- DG01633  CYP3A/CYP3A4 substrate
- DG02913  CYP3A4 substrate
- DG02925  CYP3A5 substrate

Products
- GUANFACINE (A-S Medication Solutions), GUANFACINE (A-S Medication Solutions), GUANFACINE (A2A Integrated Pharmaceuticals), GUANFACINE (Actavis Pharma), GUANFACINE (Actavis Pharma), GUANFACINE (Advagen Pharma Limited), GUANFACINE (Advagen Pharma), GUANFACINE (Ajanta Pharma USA), GUANFACINE (Alembic Pharmaceuticals Limited), GUANFACINE (Alembic Pharmaceuticals), GUANFACINE (Aurobindo Pharma Limited), GUANFACINE (AvKARE), GUANFACINE (Bryant Ranch Prepack), GUANFACINE (Bryant Ranch Prepack), GUANFACINE (Bryant Ranch Prepack), GUANFACINE (Bryant Ranch Prepack), GUANFACINE (Bryant Ranch Prepack), GUANFACINE (Bryant Ranch Prepack), GUANFACINE (Coupler LLC), GUANFACINE (Epic Pharma), GUANFACINE (Fosun Pharma USA), GUANFACINE (Golden State Medical Supply), GUANFACINE (Golden State Medical Supply), GUANFACINE (Major Pharmaceuticals), GUANFACINE (NORTHSTAR RXLLC), GUANFACINE (Proficient Rx LP), GUANFACINE (Proficient Rx LP), GUANFACINE (PuraCap Laboratories LLC dba Blu Pharmaceuticals), GUANFACINE (REMEDYREPACK), GUANFACINE (REMEDYREPACK), GUANFACINE (REMEDYREPACK), GUANFACINE (REMEDYREPACK), GUANFACINE (REMEDYREPACK), GUANFACINE (REMEDYREPACK), GUANFACINE (REMEDYREPACK), GUANFACINE (Slate Run Pharmaceuticals), GUANFACINE (St. Mary's Medical Park Pharmacy), GUANFACINE (Sun Pharmaceutical Industries), GUANFACINE (Unichem Pharmaceuticals (USA)), GUANFACINE (Upsher-Smith Laboratories), GUANFACINE (i3 Pharmaceuticals), GUANFACINE ER (Direct_Rx), GUANFACINE ER (Direct_rx), GUANFACINE EXTENDED-RELEASE (A-S Medication Solutions), GUANFACINE EXTENDED-RELEASE (Apotex Corp.), GUANFACINE EXTENDED-RELEASE (Bryant Ranch Prepack), GUANFACINE EXTENDED-RELEASE (Bryant Ranch Prepack), GUANFACINE EXTENDED-RELEASE (Bryant Ranch Prepack), GUANFACINE EXTENDED-RELEASE (Bryant Ranch Prepack), GUANFACINE EXTENDED-RELEASE (REMEDYREPACK), GUANFACINE HYDROCHLORIDE (A-S Medication Solutions), GUANFACINE HYDROCHLORIDE (American Health Packaging), GUANFACINE HYDROCHLORIDE (Amneal Pharmaceuticals LLC), GUANFACINE HYDROCHLORIDE (Amneal Pharmaceuticals of New York LLC), GUANFACINE HYDROCHLORIDE (AvPAK), GUANFACINE HYDROCHLORIDE (Chartwell RX), GUANFACINE HYDROCHLORIDE (NORTHSTAR RX LLC), GUANFACINE HYDROCHLORIDE (Precision Dose), GUANFACINE HYDROCHLORIDE (REMEDYREPACK), GUANFACINE HYDROCHLORIDE (TWi Pharmaceuticals), GUANFACINE HYDROCHLORIDE (Unichem Pharmaceuticals (USA)), GUANFACINE HYDROCHLORIDE (XIROMED)

Classification
- Anatomical Therapeutic Chemical (ATC) classification > C CARDIOVASCULAR SYSTEM > C02 ANTIHYPERTENSIVES > C02A ANTIADRENERGIC AGENTS, CENTRALLY ACTING > C02AC Imidazoline receptor agonists > C02AC02 Guanfacine
- USP drug classification > Cardiovascular Agents > Alpha-adrenergic Agonists > Guanfacine
- USP drug classification > Central Nervous System Agents > Attention Deficit Hyperactivity Disorder Agents, Non-amphetamines > Guanfacine
- Therapeutic category of drugs in Japan > 1  Agents affecting nervous system and sensory organs > 11  Agents affecting central nervous system > 117  Psychotropics > 1179  Others
- Drug groups > Cardiovascular agent > DG01738  Centrally-acting antiadrenergic > DG00250  Guanfacine
- Drug groups > Cardiovascular agent > DG01456  Adrenergic receptor agonist > DG01450  alpha-Adrenergic receptor agonist > DG01449  alpha2-Adrenergic receptor agonist > DG00250  Guanfacine
- Drug groups > Metabolizing enzyme substrate > DG01633  CYP3A/CYP3A4 substrate > DG02913  CYP3A4 substrate > DG00250  Guanfacine
- Drug groups > Metabolizing enzyme substrate > DG02925  CYP3A5 substrate > DG00250  Guanfacine
- Target-based classification of drugs > G Protein-coupled receptors > Rhodopsin family > Adrenaline > ADRA2A
- New drug approvals in Europe [br08329.html] > European public assessment reports (EPAR) authorised medicine
- New drug approvals in Japan [br08318.html] > Drugs with new active ingredients
- Drug metabolizing enzymes and transporters [br08309.html] > Drug metabolizing enzymes

Comment
- Guanidine derivative
- Therapeutic category: 1179
- ATC code: C02AC02
- Chemical structure group: DG00250
- Product (DG00250): D00606<JP/US>

Cross-references
- CAS: 29110-48-3
- PubChem: 7847672
- ChEBI: 5559
- LigandBox: D00606
- J-GLOBAL: J262.680B
